phenylpyruvic acid
Homo sapiens, Comparative Toxicogenomics Database, MeSH C031606

Interactions in context:
- phenylpyruvic acid promotes the reaction [SLC22A7 protein results in increased export of Orotic Acid] (PMID 22981274)

Effects on cell and tissue processes:
- [Uranium affects pyruvate metabolic process] which results in decreased secretion of phenylpyruvic acid, in Kidney Tubules, Proximal, Epithelial Cells, Cell Line (PMID 35525329)
